CHD1
Organism: Homo sapiens
Identifier: O14646
Protein name: ATP-dependent chromatin remodeler CHD1

Regulation collected from pathway and interaction resources:
FOXP3 (Forkhead box protein P3) regulates transcription of CHD1 [HTRIdb; PMID 20554955]
hsa-miR-26a-5p targets the mRNA of CHD1 [miRTarBase; PMID 24735615]
Small molecules without a cited paper, each acts on CHD1: 41867 [CancerDrugsDB]
Binding partners, no direction known: H3C3 [BioGRID, HINT; PMID 16372014]; KDM1A [DIP, HINT, IntAct; PMID 26751641]; NCOR1 [HPRD, Lit-BM-17, SPIKE; PMID 12890497, 16713569]; SRSF3 [HPRD, SPIKE; PMID 12890497, 16713569]; SSRP1 [BioGRID, HPRD; PMID 10199952]

Intercellular roles and location: intracellular